SSP1 (SGD:S000001227)
GO-CAM causal activity model. Organism: Saccharomyces cerevisiae S288C.

Annotated activities:
- SSP1 acts in ascospore wall assembly [PMID 11742972]
- SSP1 has no recorded molecular function [GO_REF:0000015]
- SSP1 acts in ascospore-type prospore membrane formation [PMID 11742972]
Other statements:
- SSP1 (located in prospore membrane leading edge) [PMID 11742972]
- SSP1 (located in prospore membrane) [PMID 11742972]